Anthralin
Homo sapiens, Comparative Toxicogenomics Database, MeSH D000875

Anthralin results in increased expression of mRNA:
- CSF2, CXCL8, IL6, TNF (PMID 9628260)

Anthralin results in increased expression of protein:
- CXCL8, TNF (PMID 9628260)

Anthralin results in decreased activity of protein:
- CYP1A2, CYP2C9 (PMID 33438235)

Interactions in context:
- CAT protein inhibits the reaction [Anthralin results in increased expression of CXCL8 mRNA] (PMID 9628260)
- Acetylcysteine inhibits the reaction [Anthralin results in increased expression of CXCL8 protein] (PMID 9628260)
- tetramethylthiourea inhibits the reaction [Anthralin results in increased expression of CXCL8 mRNA] (PMID 9628260)
- tetramethylthiourea inhibits the reaction [Anthralin results in increased expression of CXCL8 protein] (PMID 9628260)
- Vitamin E inhibits the reaction [Anthralin results in increased expression of CXCL8 protein] (PMID 9628260)
- Anthralin inhibits the reaction [GSTP1 protein results in increased metabolism of 1-chloro-2,4-dinitrobenzene-glutathione conjugate] (PMID 23769903)
- UGT1A10 protein results in increased glucuronidation of Anthralin (PMID 15117964)
- UGT1A3 protein results in increased glucuronidation of Anthralin (PMID 15117964)
- UGT1A7 protein results in increased glucuronidation of Anthralin (PMID 15117964)
- UGT1A8 protein results in increased glucuronidation of Anthralin (PMID 15117964)
